RARRES1 (retinoic acid receptor responder (tazarotene induced) 1)
Signalling relations curated in SPIKE. Organism: Homo sapiens.

- Upstream: RARA regulates (effect not stated) RARRES1 by transcription regulation [Laperriere 2007, PMID 17239240]